OptFlux repository model iCY1106: Metabolism of Other Amino Acids:Selenocompound metabolism
Organism: an organism that the file does not name
2 reactions and 3 genes.

1. thioredoxin reductase (NADPH), EC 1.8.1.9
   H+ + NADPH + oxidized thioredoxin -> NADP+ + reduced thioredoxin  (cytoplasm)
   Genes: MA-120-157

2. methionyl-tRNA synthetase, EC 6.1.1.10
   adenosine 5'-triphosphate + selenomethionine + tRNA(Met) <-> diphosphate + adenosine 5'-monophosphate + H+ + Selenomethionyl-tRNA(Met)  (mitochondrion)
   Genes: (MA-184-174) or (MA-213-578)